Pathway figure: Mechanism of the Wnt signaling pathway
Paper: Intestinal injury signaling pathway in sepsis. Lin Liu, et al. Front Immunol. 2025;16(NA). PMC12245687, F6
Automatic matches of the figure's words to Homo sapiens gene names (unchecked): LRP5, LRP6, APC, CTNNB1

Caption: Schematic diagram of the mechanism of the Wnt signaling pathway. Upon activation of the Wnt signaling pathway, the multiprotein complex dissociates, allowing unubiquitized and degraded β-catenin to enter the nucleus, resulting in an increase in the expression of anti-inflammatory factors and mitigating the damage caused by inflammatory factors to the intestine; whereas, when it is not activated, the multiprotein complex ubiquitinates as well as degrades the β-catenin after it has been phosphorylated, and it fails to play its role as an anti-inflammatory agen. Created with BioRender.com
